Beta-Alanine metabolism in Homo sapiens
Subsystem of Recon3D flux-consistent model, a genome-scale metabolic model of Homo sapiens, version 3.01. It holds 10 reactions and 15 genes.

reaction | equation | compartment | EC | gene rule | PMID
3-Aminopropanoate:2-Oxoglutarate Aminotransferase, Mitochondrial | 2-Oxoglutarate + Beta-Alanine <-> L-Glutamate + 3-Oxopropanoate | mitochondrion | 2.6.19.4 | ABAT or ABAT | 15304357
Aspartate 1-Decarboxylase | H+ + L-Aspartate -> CO2 + Beta-Alanine | cytosol | 4.1.1.15 | GAD1 or GAD1 | -
L-Histidine:Beta-Alanine Ligase (AMP-Forming) | ATP + Beta-Alanine + L-Histidine -> H+ + AMP + Diphosphate + Carnosine | cytosol | 6.3.2.11 | CARNS1 | 448355, 487087
Nalpha- (Beta-Alanyl)-L-Histidine Hydrolase Ir | H2O + Carnosine -> Beta-Alanine + L-Histidine | cytosol | 3.4.13.3 | CNDP1 or CNDP2 | 4026801
Non-Specific Polyamine Oxidase | H2O + Oxygen + Spermine -> Beta-Aminopropion Aldehyde + Hydrogen Peroxide + Spermidine | cytosol | 1.5.3.17 | - | -
Beta-Aminopropion Aldehyde:NAD+ Oxidoreductase | H2O + Beta-Aminopropion Aldehyde + NAD+ -> 2 H+ + NADH + Beta-Alanine | cytosol | 1.2.1.36 | ALDH1A2 or ALDH7A1 or ALDH1A1 or ALDH3A2 or ALDH1A2 or ALDH9A1 or ALDH1A2 | 12586697
Aldehyde Dehydrogenase (NAD+) | H2O + Beta-Aminopropion Aldehyde + NADP+ -> 2 H+ + NADPH + Beta-Alanine | cytosol | 1.2.1.3 | ALDH3A2 or ALDH2 or ALDH1B1 or ALDH9A1 or ALDH7A1 | -
Spermidine: (Acceptor) Oxidoreductase | H2O + Oxygen + Spermidine -> Trimethylenediaminium + Hydrogen Peroxide + 4-Aminobutanal | cytosol | 1.5.99.6 | - | 10657958
1, 3-Diaminopropane:Oxygen Oxidoreductase (Deaminating) | Trimethylenediaminium + H2O + Oxygen -> Beta-Aminopropion Aldehyde + Hydrogen Peroxide + Ammonium | cytosol | 1.4.3.6 | AOC3 or AOC1 or AOC2 or AOC2 | 15035803, 8920635, 9653080
Aminobutyraldehyde Dehydrogenase | H2O + NAD+ + 4-Aminobutanal -> 2 H+ + NADH + 4-Aminobutanoate | cytosol | 1.2.1.19 | ALDH9A1 | 8786138

Genes: AOC3, AOC1, AOC2, ABAT, ALDH1A2, ALDH7A1, ALDH1A1, ALDH3A2, ALDH9A1, CNDP1, CNDP2, CARNS1, GAD1, ALDH2, ALDH1B1